Category: class a rhodopsin peptide vasopressin and oxytocin
Organism: Homo sapiens
Source: GPCRdb, functional category of intercellular communication
Parent category: receptor

Members (4):
1. AVPR1A, AVPR1B, AVPR2, OXTR